Organism: Bacillus subtilis 168
Source: SubtiWiki

Genes in order:
1. rplJ (BSU_01040): ribosomal protein L10 (uL10)
2. rplL (BSU_01050): ribosomal protein L12 (bL12)

Termination: rplJ, rplL
Negative regulation: stringent response

Operon: rplJ to rplL operon
